MBOAT1 (Homo sapiens): relations recorded in Comparative Toxicogenomics Database
Pathway Commons computed the links between genes from records about chemicals. Many just mean that two genes share a chemical or a treatment in the cited papers.

MBOAT1 has its expression controlled by EGF [PMID 24758408]; ESR2 [PMID 20404318]; NOG [PMID 27188386].
MBOAT1 is affected by (-)-epigallocatechin 3-gallate [PMID 22079256]; 17beta-estradiol [PMID 20404318, 24758408]; CGP 52608 [PMID 28238834]; N(alpha)-methyl-L-tryptophan [PMID 31054353]; Resveratrol [PMID 23557933]; S-(1,2-dichlorovinyl)-L-cysteine [PMID 35811015]; aflatoxin B1 [PMID 27153756]; all-trans-retinoic acid [PMID 23830798, 33167477]; aristolochic acid A [PMID 33212167]; benzo[a]pyrene [PMID 19770486, 20064835, 20127859, 32234424]; bis(2-ethylhexyl) phthalate [PMID 31163220]; chromium(6+) [PMID 30690063]; cyclosporin A [PMID 20106945, 27989131]; dorsomorphin [PMID 27188386]; entinostat [PMID 26272509, 27188386]; lipopolysaccharide [PMID 35811015]; lucanthone [PMID 21148553]; melphalan [PMID 22363485]; mercury dibromide [PMID 26272509, 27188386]; methylmercury chloride [PMID 28001369]; nickel sulfate [PMID 22714537]; panobinostat [PMID 26272509, 27188386]; phenylmercury acetate [PMID 26272509, 27188386]; potassium chromate [PMID 22079256, 22714537]; silicon dioxide [PMID 25895662].
MBOAT1 is affected by sunitinib [PMID 31533062]; trichostatin A [PMID 24935251, 26272509, 28542535]; triclosan [PMID 30510588]; valproic acid [PMID 23179753, 24383497, 25979313, 26272509, 27188386, 28001369].
MBOAT1 is in a complex with RORA.